L-arabinose degradation via L-ribulose in Mannheimia succiniciproducens (strain KCTC 0769BP / MBEL55E)

Class: Carbohydrate degradation

Sub-pathway: D-xylulose 5-phosphate from L-arabinose (bacterial route)
Step 1 of 3: L-arabinose isomerase, gene araA (MS0058), UniProt Q65WJ5, EC 5.3.1.4
  beta-L-arabinopyranose = L-ribulose [RHEA:14821]
  Cofactors: Mn(2+)
  Evidence for the pathway: by sequence model
